Pathway figure: Targeting KRAS mutant cancers: from druggable therapy to drug resistance
Paper: Targeting KRAS mutant cancers: from druggable therapy to drug resistance. Chunxiao Zhu, et al. Mol Cancer. 2022;21:159. PMC9351107, F3
Possible Homo sapiens genes, matched automatically to the figure's text: KRAS, SOS1, MTOR

Caption: Overview of MAPK/PI3K signaling pathway and mechanisms of resistance to KRAS inhibitors. a Schematic representation of KRAS cycling and signaling pathway. b Mechanisms of resistance to KRAS inhibitors. Acquired mutations concerning the drug-binding sites and feedback activation of KRAS upstream and downstream signaling pathways favor drug resistance to KRAS mutant inhibitors
